#  N-acetylglutamate synthase (CREB3L2-PPARgamma, UniProt Q86WD1)

Organism: not recorded
Copies in the complex: 6

## Reactions catalysed
L-Glutamic acid + Acetyl-CoA => Coenzyme A + Hydrogen Ion + N-Acetyl-L-glutamic acid